Pathway: 1,4-dihydroxy-2-naphthoate biosynthesis
Organism: Bacillus pumilus (strain SAFR-032)

Class: Quinol/quinone metabolism

Sub-pathway: 1,4-dihydroxy-2-naphthoate from chorismate
Step 2 of 7: 2-succinyl-5-enolpyruvyl-6-hydroxy-3-cyclohexene-1-carboxylate synthase, gene menD (BPUM_2718), UniProt A8FGK9, EC 2.2.1.9
  isochorismate + 2-oxoglutarate + H(+) = 5-enolpyruvoyl-6-hydroxy-2-succinyl-cyclohex-3-ene-1-carboxylate + CO2 [RHEA:25593]
  Cofactors: Mg(2+), Mn(2+), thiamine diphosphate
  Function: Catalyzes the thiamine diphosphate-dependent decarboxylation of 2-oxoglutarate and the subsequent addition of the resulting succinic semialdehyde-thiamine pyrophosphate anion to isochorismate to yield 2-succinyl-5-enolpyruvyl-6-hydroxy-3-cyclohexene-1-carboxylate (SEPHCHC).
  Evidence for the pathway: by sequence model
Step 5 of 7: 2-succinylbenzoate--CoA ligase, gene menE (BPUM_2715), UniProt A8FGK6, EC 6.2.1.26
  2-succinylbenzoate + ATP + CoA = 2-succinylbenzoyl-CoA + AMP + diphosphate [RHEA:17009]
  Function: Converts 2-succinylbenzoate (OSB) to 2-succinylbenzoyl-CoA (OSB-CoA).
  Evidence for the pathway: by sequence model
